A KEGG ortholog group

Functional classification
KEGG Orthology (KO) > Brite Hierarchies > Protein families: genetic information processing > Ribosome biogenesis
Ribosome biogenesis > Prokaryotic type > rRNA processing factors

The ortholog described above: putative pre-16S rRNA nuclease
KEGG ortholog K07447
Symbol: ruvX
EC: 3.1.-.-

Genes in model organisms
Escherichia coli K-12 MG1655: yqgF
Bacillus subtilis subsp. subtilis 168: yrrK
Mycobacterium tuberculosis H37Rv: Rv2554c
Pseudomonas aeruginosa PAO1: PA0404
Synechocystis sp. PCC 6803: sll1547

Cross-references
COG: COG0816

References
Kurata T et al. Novel essential gene Involved in 16S rRNA processing in Escherichia coli. J Mol Biol 427:955-965 (2015) doi:10.1016/j.jmb.2014.12.013
